RHEA:48420: a ganglioside GA1 (d18:1(4E)) + CMP-N-acetyl-beta-neuraminate = a ganglioside GM1 (d18:1(4E)) + CMP + H(+)

Left side:
- a ganglioside GA1 (d18:1(4E)) [β-D-Gal-(1→3)-β-D-GalNAc-(1→4)-β-D-Gal-(1→4)-β-D-Glc-(1↔1')-Cer]: CHEBI:27938; formula C45H79N2O23R, charge 0; SMILES *C(=O)N[C@@H](CO[C@@H]1O[C@H](CO)[C@@H](O[C@@H]2O[C@H](CO)[C@H](O[C@@H]3O[C@H](CO)[C@H](O)[C@H](O[C@@H]4O[C@H](CO)[C@H](O)[C@H](O)[C@H]4O)[C@H]3NC(C)=O)[C@H](O)[C@H]2O)[C@H](O)[C@H]1O)[C@H](O)/C=C/CCCCCCCCCCCCC
- CMP-N-acetyl-beta-neuraminate [CMP-N-acetyl-β-neuraminate(2−)]: CHEBI:57812; formula C20H29N4O16P, charge -2; SMILES CC(=O)N[C@H]1[C@H]([C@H](O)[C@H](O)CO)O[C@](OP(=O)([O-])OC[C@H]2O[C@@H](n3ccc(N)nc3=O)[C@H](O)[C@@H]2O)(C(=O)[O-])C[C@@H]1O
Right side:
- a ganglioside GM1 (d18:1(4E)) [α-N-acetylneuraminosyl-(2→3)-[β-D-galactosyl-(1→3)-N-acetyl-β-D-galactosaminyl-(1→4)]-β-D-galactosyl-(1→4)-β-D-glucosyl-(1↔1')--N-acylsphingosine(1−)]: CHEBI:77709; formula C56H95N3O31R, charge -1; SMILES *C(=O)N[C@@H](CO[C@@H]1O[C@H](CO)[C@@H](O[C@@H]2O[C@H](CO)[C@H](O[C@@H]3O[C@H](CO)[C@H](O)[C@H](O[C@@H]4O[C@H](CO)[C@H](O)[C@H](O)[C@H]4O)[C@H]3NC(C)=O)[C@H](O[C@]3(C(=O)[O-])C[C@H](O)[C@@H](NC(C)=O)[C@H]([C@H](O)[C@H](O)CO)O3)[C@H]2O)[C@H](O)[C@H]1O)[C@H](O)/C=C/CCCCCCCCCCCCC
- CMP [cytidine 5'-monophosphate(2−)]: CHEBI:60377; formula C9H12N3O8P, charge -2; SMILES Nc1ccn([C@@H]2O[C@H](COP(=O)([O-])[O-])[C@@H](O)[C@H]2O)c(=O)n1
- H(+) [hydron]: CHEBI:15378; formula H, charge 1; SMILES [H+]
Reaction SMILES (left to right): *C(=O)N[C@@H](CO[C@@H]1O[C@H](CO)[C@@H](O[C@@H]2O[C@H](CO)[C@H](O[C@@H]3O[C@H](CO)[C@H](O)[C@H](O[C@@H]4O[C@H](CO)[C@H](O)[C@H](O)[C@H]4O)[C@H]3NC(C)=O)[C@H](O)[C@H]2O)[C@H](O)[C@H]1O)[C@H](O)/C=C/CCCCCCCCCCCCC.[H][C@@]1([C@H](O)[C@H](O)CO)O[C@](OP(=O)([O-])OC[C@H]2O[C@@H](N3C=CC(N)=NC3=O)[C@H](O)[C@@H]2O)(C(=O)[O-])C[C@H](O)[C@H]1NC(C)=O>>*C(=O)N[C@@H](CO[C@@H]1O[C@H](CO)[C@@H](O[C@@H]2O[C@H](CO)[C@H](O[C@@H]3O[C@H](CO)[C@H](O)[C@H](O[C@@H]4O[C@H](CO)[C@H](O)[C@H](O)[C@H]4O)[C@H]3NC(C)=O)[C@H](O[C@]3(C(=O)[O-])C[C@H](O)[C@@H](NC(C)=O)[C@]([H])([C@H](O)[C@H](O)CO)O3)[C@H]2O)[C@H](O)[C@H]1O)[C@H](O)/C=C/CCCCCCCCCCCCC.NC1=NC(=O)N([C@@H]2O[C@H](COP(=O)([O-])[O-])[C@@H](O)[C@H]2O)C=C1.[H+]
Status: approved, chemically balanced.

Literature: PMID:16934889
